Organism: Homo sapiens

Regulation collected from pathway and interaction resources:
- Binding partners, no direction known: [this gene product] [HPRD, HuRI, IntAct; PMID 16189514, 25416956, 31515488, 32296183]

Intercellular roles and location: intracellular

Target: PHYKPL
Identifier: Q8IUZ5
Protein name: 5-phosphohydroxy-L-lysine phospho-lyase